# NCSTN
Organism: Homo sapiens
Protein name: Nicastrin

Ligands in cell-cell communication lists:
1. PSEN1 (Presenilin-1): listed by CellTalkDB, Cellinker (via LIANA), EMBRACE (via LIANA), HPMR (via LIANA), LIANA consensus, LRdb, NicheNet v1, NicheNet v2, OmniPath ligrecextra, Ramilowski 2015, connectomeDB2020, iTALK; plasma membrane ligand; literature supported; PMID 10993067, 12603837, 18201567, 37759382, 38349793, 26623517, 26280335, 33373587, 16641999, 30559186, 29611543, 28351972, 30630874, 36272978, 17145710, 30598546
2. APP (Amyloid-beta precursor protein): listed by CellTalkDB, EMBRACE (via LIANA), LIANA consensus, LRdb, NicheNet v1, NicheNet v2, OmniPath ligrecextra, Ramilowski 2015, connectomeDB2020, iTALK; plasma membrane; secreted ligand; literature supported; predicted; PMID 10993067, 30630874, 12011466
3. CALR (Calreticulin): listed by NicheNet v1; predicted
4. CDH1 (Cadherin-1): listed by NicheNet v1; predicted
5. COPA (Coatomer subunit alpha): listed by NicheNet v1; predicted
6. ITGB1 (Integrin beta-1): listed by NicheNet v1; predicted
7. JAG2 (Protein jagged-2): listed by NicheNet v1; predicted
8. NGF (Beta-nerve growth factor): listed by NicheNet v1; predicted
9. SPP1 (Osteopontin): listed by NicheNet v1; predicted